Trans fatty acids affect endocrine systemic pathway through the microbiota-gut-brain axis (MGBA)
The impact of trans fatty acids on ADHD in relation to the gut microbiome. Nianyang He, et al. Front Nutr. 2025 Nov 19;12(NA). PMC12673567, F3

Trans fatty acids affect endocrine systemic pathway through the microbiota-gut-brain axis (MGBA). IL-1β, interleukin-1β; IL-6, interleukin 6; TNF-α, tumor necrosis factor α; 5-HT, 5-hydroxytryptamine; GABA, γ-aminobutyric acid
